Automatic matches of the figure's words to Homo sapiens gene names (unchecked): HDAC3, GNGT2, HDAC6, GNG10, GNG12, HDAC10, HDAC4, GNAS, RBL1, HDAC5, HDAC11, HDAC8, GNG2, CDK4, HDAC9, GNG3, SIRT3, GNG8, GNAL, HDAC2, HDAC7, CDKN2A, GNG13, HDAC1, SIRT1, SIRT6, SIRT7, GNG5, GNG7, SIRT5, GNG11, GNG4, SIRT4, GNGT1, SIRT2

Caption: E2F target genes are regulated by repression of transcription in G0/G1 phase, followed by activation in G1/S phase. Repressive complexes containing primarily E2F4 and p107/p130 occupy promoters in G0/G1 phase, and association with chromatin remodeling enzymes such as histone deacetylases (HDAC) contributes to transcriptional repression. pRB binds to and inhibits the transcriptional activity of the activating E2Fs 1-3. Upon cell cycle entry, cyclin-CDK complexes such as cyclin D-CDK4 overcome inhibition by CDK inhibitors such as p16INK4a and phosphorylate the pocket proteins. This phosphorylation leads to disruption of the pocket protein-E2F complexes, causing E2F4 to be exported from the nucleus, and activating E2Fs to bind the promoters of cell cycle-regulated target genes and activate their transcription.
Paper: Life and death decisions by the E2F transcription factors. Phillip J. Iaquinta, et al. Curr Opin Cell Biol. ;19(6):649-657. PMC2268988, F2
Pathway figure: Life and death decisions by the E2F transcription factors
